# CCZ1-MON1A-MON1B-RMC1 complex

Organism: Homo sapiens
Source: CORUM
Cell line: HEK293 cells
Purification: anti tag coimmunoprecipitation; molecular sieving
Reference: PMID 29038162

Subunits (4):
- CCZ1 (CCZ1 vacuolar protein trafficking and biogenesis associated): Vacuolar fusion protein CCZ1 homolog
- MON1A (MON1 vesicular trafficking associated A): Vacuolar fusion protein MON1 homolog A
- MON1B (MON1 vesicular trafficking associated B): Vacuolar fusion protein MON1 homolog B
- RMC1 (regulator of MON1-CCZ1): Regulator of MON1-CCZ1 complex

Functions: macroautophagy
